RHEA:19697: 11-cis-retinyl-palmitate hydrolase

Enzyme classification: EC 3.1.1.63, 11-cis-retinyl-palmitate hydrolase
Equation: 11-cis-retinyl hexadecanoate + H2O = 11-cis-retinol + hexadecanoate + H(+)
Left side:
- 11-cis-retinyl hexadecanoate [11-cis-retinyl palmitate]: CHEBI:16254; formula C36H60O2, charge 0; SMILES CCCCCCCCCCCCCCCC(=O)OC/C=C(C)/C=C\C=C(C)\C=C\C1=C(C)CCCC1(C)C
- H2O [water]: CHEBI:15377; formula H2O, charge 0; SMILES O
Right side:
- 11-cis-retinol: CHEBI:16302; formula C20H30O, charge 0; SMILES CC1=C(/C=C/C(C)=C/C=C\C(C)=C\CO)C(C)(C)CCC1
- hexadecanoate: CHEBI:7896; formula C16H31O2, charge -1; SMILES CCCCCCCCCCCCCCCC(=O)[O-]
- H(+) [hydron]: CHEBI:15378; formula H, charge 1; SMILES [H+]
Reaction SMILES (left to right): CCCCCCCCCCCCCCCC(=O)OC/C=C(C)/C=C\C=C(C)\C=C\C1=C(C)CCCC1(C)C.[H]O[H]>>CC1=C(/C=C/C(C)=C/C=C\C(C)=C\CO)C(C)(C)CCC1.CCCCCCCCCCCCCCCC(=O)[O-].[H+]
Status: approved, chemically balanced.
Gene Ontology function: GO:0047520 11-cis-retinyl-palmitate hydrolase activity
Cross-references: MetaCyc 11-CIS-RETINYL-PALMITATE-HYDROLASE-RXN; KEGG R03049

Literature: PMID:3793734, PMID:6743673
